SB 216763
Rattus norvegicus, Comparative Toxicogenomics Database, MeSH C417521

SB 216763 results in increased expression of mRNA:
- Bcl2, Birc5, Vegfa (PMID 16288908)
- Ctnnb1, Nr4a2 (PMID 27045591)

SB 216763 results in increased phosphorylation of protein:
- Gsk3a (PMID 27658547)

SB 216763 results in decreased activity of protein:
- Gsk3b (PMID 16288908)

Interactions in context:
- SB 216763 inhibits the reaction [AGT protein modified form results in increased phosphorylation of MAPT protein] (PMID 22982863)
- SB 216763 inhibits the reaction [lipopolysaccharide, Escherichia coli O111 B4 results in increased expression of BAX protein] (PMID 30597158)
- SB 216763 inhibits the reaction [lipopolysaccharide, Escherichia coli O111 B4 results in decreased expression of BCL2L1 protein] (PMID 30597158)
- SB 216763 inhibits the reaction [Colchicine results in increased activity of CASP3 protein] (PMID 20300959)
- SB 216763 inhibits the reaction [lipopolysaccharide, Escherichia coli O111 B4 results in increased cleavage of CASP3 protein] (PMID 30597158)
- SB 216763 inhibits the reaction [Rotenone results in increased activity of CASP3 protein] (PMID 27045591)
- CTNNB1 protein affects the reaction [SB 216763 results in increased expression of NR4A2 mRNA] (PMID 27045591)
- SB 216763 promotes the reaction [CTNNB1 protein binds to NR4A2 promoter] (PMID 27045591)
- SB 216763 promotes the reaction [CTNNB1 protein binds to NR4A2 protein] (PMID 27045591)
- SB 216763 results in increased expression of and affects the localization of CTNNB1 protein (PMID 16288908)
- SB 216763 inhibits the reaction [lipopolysaccharide, Escherichia coli O111 B4 results in decreased expression of DUSP1 protein] (PMID 30597158)
- SB 216763 inhibits the reaction [lipopolysaccharide, Escherichia coli O111 B4 results in increased expression of GPT protein] (PMID 30597158)
- SB 216763 promotes the reaction [Cadmium results in increased phosphorylation of GSK3A protein] (PMID 27658547)
- SB 216763 inhibits the reaction [Excitatory Amino Acid Agonists affects the phosphorylation of GSK3B protein] (PMID 24675465)
- SB 216763 inhibits the reaction [lipopolysaccharide, Escherichia coli O111 B4 results in decreased phosphorylation of GSK3B protein] (PMID 30597158)
- SB 216763 inhibits the reaction [lipopolysaccharide, Escherichia coli O111 B4 results in decreased expression of HMOX1 protein] (PMID 30597158)
- SB 216763 promotes the reaction [Cadmium results in increased expression of HMOX1 protein] (PMID 27658547)
- SB 216763 inhibits the reaction [lipopolysaccharide, Escherichia coli O111 B4 results in decreased expression of NFE2L2 protein] (PMID 30597158)
- SB 216763 inhibits the reaction [lipopolysaccharide, Escherichia coli O111 B4 results in decreased expression of NQO1 protein] (PMID 30597158)
- SB 216763 inhibits the reaction [Excitatory Amino Acid Agonists results in increased cleavage of PARP1 protein] (PMID 24675465)
- SB 216763 promotes the reaction [Cadmium results in increased cleavage of PARP1 protein] (PMID 27658547)
- SB 216763 inhibits the reaction [lipopolysaccharide, Escherichia coli O111 B4 results in increased expression of TP53 protein] (PMID 30597158)

Effects on cell and tissue processes:
- SB 216763 inhibits the reaction [Colchicine results in increased apoptotic process], in PC12 Cells (PMID 20300959)
- SB 216763 inhibits the reaction [Cyclosporine results in increased apoptotic process], in PC12 Cells (PMID 17385075)
- SB 216763 inhibits the reaction [Hydrogen Peroxide results in increased apoptotic process], in Retina, Ganglia, Cells, Cultured (PMID 34047419)
- SB 216763 inhibits the reaction [PLK2 protein affects the reaction [Hydrogen Peroxide results in increased apoptotic process]], in Retina, Ganglia, Cells, Cultured (PMID 34047419)
- SB 216763 inhibits the reaction [Tacrolimus results in increased apoptotic process], in PC12 Cells (PMID 17385075)
- [SB 216763 results in decreased activity of GSK3B protein] inhibits the reaction [Doxorubicin results in increased apoptotic process], in Heart Ventricles, Muscle Cells (PMID 17250809)
- SB 216763 inhibits the reaction [[Paraquat affects calcium ion import] which results in increased import of Calcium], in Hippocampus (PMID 34048864)
- SB 216763 inhibits the reaction [Rotenone results in increased cell death], in PC12 Cells (PMID 27045591)
- SB 216763 inhibits the reaction [Rotenone results in decreased cell population proliferation], in PC12 Cells (PMID 27045591)
- [SB 216763 results in decreased activity of GSK3B protein] which results in increased cell population proliferation, in Neuroglia, Cell Line (PMID 21711903)
- SB 216763 inhibits the reaction [Emulsions inhibits the reaction [Bupivacaine results in decreased cellular metabolic process]], in Myoblasts, Cardiac, Cell Line (PMID 35135371)
- SB 216763 results in decreased cellular metabolic process, in Myoblasts, Cardiac, Cell Line (PMID 35135371)
- SB 216763 inhibits the reaction [lipopolysaccharide, Escherichia coli O111 B4 results in decreased glutathione biosynthetic process], in Liver (PMID 30597158)
- SB 216763 inhibits the reaction [lipopolysaccharide, Escherichia coli O111 B4 results in increased leukocyte migration involved in inflammatory response], in Liver (PMID 30597158)
- SB 216763 inhibits the reaction [lipopolysaccharide, Escherichia coli O111 B4 results in increased lipid catabolic process], in Liver (PMID 30597158)
- SB 216763 inhibits the reaction [lipopolysaccharide, Escherichia coli O111 B4 results in increased necrotic cell death], in Hepatocytes (PMID 30597158)
- SB 216763 inhibits the reaction [Excitatory Amino Acid Agonists results in increased positive regulation of apoptotic process], in Astrocytes, Cell Line (PMID 24675465)
- SB 216763 inhibits the reaction [Excitatory Amino Acid Agonists results in increased positive regulation of autophagic cell death], in Astrocytes, Cell Line (PMID 24675465)
- SB 216763 inhibits the reaction [Excitatory Amino Acid Agonists results in increased positive regulation of autophagosome assembly], in Astrocytes, Cell Line (PMID 24675465)
- SB 216763 inhibits the reaction [Excitatory Amino Acid Agonists results in decreased positive regulation of cell population proliferation], in Astrocytes, Cell Line (PMID 24675465)
- SB 216763 inhibits the reaction [Excitatory Amino Acid Agonists results in increased positive regulation of mitochondrial membrane permeability], in Astrocytes, Cell Line (PMID 24675465)
- SB 216763 inhibits the reaction [Excitatory Amino Acid Agonists results in decreased positive regulation of mitochondrial membrane potential], in Astrocytes, Cell Line (PMID 24675465)
- SB 216763 inhibits the reaction [lipopolysaccharide, Escherichia coli O111 B4 results in increased reactive oxygen species biosynthetic process], in Liver (PMID 30597158)
- SB 216763 inhibits the reaction [[Hydrogen Peroxide affects reactive oxygen species metabolic process] which results in increased abundance of Reactive Oxygen Species], in Retina, Ganglia, Cells, Cultured (PMID 34047419)
- SB 216763 inhibits the reaction [PLK2 protein affects the reaction [[Hydrogen Peroxide affects reactive oxygen species metabolic process] which results in increased abundance of Reactive Oxygen Species]], in Retina, Ganglia, Cells, Cultured (PMID 34047419)
- SB 216763 inhibits the reaction [lipopolysaccharide, Escherichia coli O111 B4 results in decreased superoxide dismutase activity], in Liver (PMID 30597158)
